NAD+ + 5,10-Methylene-tetrahydro-folic acid = NADH + 5,10-Methenyl-tetrahydro-folic acid ( Folate metabolism )

Organism: Homo sapiens
Source: INOH (Pathway Commons 12) MI0024522

Steps:

Reaction 1: Oxidation/reduction
5,10-Methylene-tetrahydro-folic acid + NAD+ <=> 5,10-Methenyl-tetrahydro-folic acid + NADH
Location: cell
Catalyst: MTHFD2
Where:
  5,10-Methylene-tetrahydro-folic acid = (6R)-5,10-methylenetetrahydrofolic acid
  5,10-Methenyl-tetrahydro-folic acid = (6R)-5,10-methenyltetrahydrofolic acid
Follows, from another pathway: L-Tetrahydro-folic acid + L-Serine = 5,10-Methylene-tetrahydro-folic acid + Glycine + H2O ( Folate metabolism ); 5,10-Methenyl-tetrahydro-folic acid + H2O = 10-Formyl-tetrahydro-folic acid ( Folate metabolism ); 5-Formimino-tetrahydro-folic acid = 5,10-Methenyl-tetrahydro-folic acid + NH3 ( Folate metabolism )

Members (1): MTHFD2